Curated chemical-gene interactions, Comparative Toxicogenomics Database
Organism: Homo sapiens

The compound results in decreased expression of mRNA:
- A2M, ABCA1, ABCG1, ACACA, ACSL1, ADAMTSL2, ADH1C, AGPAT2, AGPAT5, AKR1D1, AKT1, AKT2, ALB, ALDOA, ALDOB, AMN, APOA1, APOC3, APOE, ASPG, BAD, BID, BIRC3, C5AR2, CCS, CD14, COL1A1, CRCT1, CREB3L1, CRP, CYP19A1, CYP1A1, CYP1A2, CYP21A2, CYP27A1, CYP2C8, CYP2C9, CYP2E1, CYP2S1, CYP39A1, CYP3A4, CYP3A43, CYP3A5, CYP3A7, CYP4F11, CYP4F12, CYP4F22, CYP4F3, CYP51A1, DGAT2, DPYD, ECSIT, ELOVL6, ENO1, FASN, FBP1, FDPS, FGFR4, FOS, GAPDH, GK, GPAM, GPD1, GPX2, GSTP1, H2BC11, HMGCR, HMGCS1, HRAS, HSD17B7, HSD3B7, HSPG2, ID2, IDI1, IGFALS, IL6R, IL6ST, IRAK1, IRAK2, JUNB, KRT16P2, KRT16P3, LBR, LCAT, LDLR, LIME1, LIPC, LPA, LPIN1, LPIN2, LSS, MAP2K3, MAP2K6, MAP2K7, MAP3K14, MAP3K5, MAPK11, MAPK12, METRNL, MLKL, MRTFB, MSMO1, MT1H, MVD, MVK, MYC, NFKB2, NPW, NR5A2, PC, PCK1, PGM1, PIK3CD, PIK3R1, PKD1P1, PLTP, PPP1R3C, PRDX1, PRDX6, PTBP2, RPS6KA4, RPS6KA5, RXRA, S100A3, SC5D, SERPINA1, SERPINE1, SFN, SIGIRR, SLC13A5, SLC25A1, SLC25A10, SLC25A12, SLC27A5, SLCO1B1, SOCS2, SOD2, SREBF1, SREBF2, TAB1, TAPBP, TECR, TEDC1, TGFB1, TGFB2, TGFBR1, TIMP1, TK1, TRAF2, TXN (PMID 27939613)
- TXNRD2, TYK2, TYMP, UCKL1, UGT1A4, UGT1A6, UGT1A7, UGT1A9, UGT2B7, UPB1 (PMID 27939613)
- CYP7A1, SLC10A1 (PMID 15911693)

The compound results in increased expression of mRNA:
- ABCB4, ACAA1, ACAA2, ACOT9, ACOX1, ACOX2, ACOX3, ACSL4, ACSL5, ACSL6, ADCY1, ALDOC, AOC4P, APOA2, APOB, APOC2, BCL2, CA14, CASP10, CASP8, CLIC4, CPT1A, CPT2, CREB3L3, CTAGE15, CYP2A6, CYP2D6, CYP2R1, CYP2U1, CYP4A11, CYP8B1, DHCR7, DNAJB11, DUSP6, ELOVL1, ELOVL2, ELOVL7, ENC1, ENO3, FADD, FETUB, FGF19, FOXP3, GPX3, GSR, GSTT1, GYS2, INHBB, JUN, LENG8, LGI4, LINC00870, MAF, MAFF, MAP3K8, MDH1, MFSD2A, MLLT11, NFE2L2, NFKB1, P4HB, PFKFB1, PPP2CB, PPP2R1B, PRKCA, PRKCE, ROS1, RPS6KA2, RRAS2, RTP3, SAA1, SCARB1, SDC1, SLC51A, SLC51B, SLCO1B3, SZRD1, TCEA2, TGFB3, TNFRSF1B, UBE2E3, UBXN10, UGP2, UGT1A1, UGT2B10, UGT2B11, UGT2B15, UPP1, UPP2, UROC1, XDH (PMID 27939613)
- ABCB11, NR0B2 (PMID 15911693)

The compound results in decreased activity of protein:
- CYP1A2, CYP3A4 (PMID 27939613)

The compound results in increased activity of protein:
- NR1H4, PRMT1 (PMID 15911693)

The compound results in decreased phosphorylation of protein:
- AKT1 (PMID 35267068)

The compound results in increased secretion of protein:
- FGF19 (PMID 27939613)

The compound results in decreased secretion of protein:
- TNF (PMID 21242261)

Interactions in context:
- the compound promotes the reaction [PRMT1 protein binds to ABCB11 promoter] (PMID 15911693)
- the compound inhibits the reaction [Ethanol results in decreased expression of CPT1A protein] (PMID 27939985)
- the compound inhibits the reaction [CYP1A2 protein results in increased chemical synthesis of Acetaminophen] (PMID 27939613)
- the compound inhibits the reaction [CYP1A2 protein results in increased metabolism of Phenacetin] (PMID 27939613)
- the compound inhibits the reaction [CYP3A4 protein results in increased chemical synthesis of 6 beta-hydroxytestosterone] (PMID 27939613)
- the compound inhibits the reaction [CYP3A4 protein results in increased metabolism of Testosterone] (PMID 27939613)
- the compound inhibits the reaction [Ethanol results in increased expression of FASN protein] (PMID 27939985)
- the compound promotes the reaction [PRMT2 protein binds to NR0B2 promoter] (PMID 15911693)
- the compound binds to and results in increased activity of NR1H4 protein (PMID 22918042, 28887089, 29660435)
- the compound promotes the reaction [NR1H4 protein binds to PRMT1 protein] (PMID 15911693)
- the compound inhibits the reaction [Ethanol results in decreased expression of PPARA protein] (PMID 27939985)
- the compound inhibits the reaction [Ethanol results in increased expression of SREBF1 protein] (PMID 27939985)
- the compound inhibits the reaction [Lipopolysaccharides results in increased secretion of TNF protein] (PMID 21242261)
- UGT1A1 protein results in increased glucuronidation of the compound (PMID 31299240)
- [Lapatinib results in decreased activity of UGT1A3 protein] which results in decreased glucuronidation of the compound (PMID 31299240)
- UGT1A3 protein results in increased glucuronidation of the compound (PMID 31299240)
- UGT1A4 protein results in increased glucuronidation of the compound (PMID 31299240)

Effects on cell and tissue processes:
- 3-(2-(2-tert-butylphenylaminooxalyl)aminopropionylamino)-4-oxo-5-(2,3,5,6-tetrafluorophenoxy)pentanoic acid inhibits the reaction [the compound results in increased apoptotic process], in Hepatocytes, Cells, Cultured (PMID 35267068)
- 3-(2-(2-tert-butylphenylaminooxalyl)aminopropionylamino)-4-oxo-5-(2,3,5,6-tetrafluorophenoxy)pentanoic acid inhibits the reaction [the compound results in increased apoptotic process], in Hep G2 Cells (PMID 35267068)
- the compound results in increased apoptotic process, in Hepatocytes, Cells, Cultured (PMID 35267068)
- the compound results in increased apoptotic process, in Hep G2 Cells (PMID 35267068)
- NR0B2 protein affects the reaction [the compound results in decreased cellular metabolic process], in Hep G2 Cells (PMID 35267068)
- NR0B2 protein affects the reaction [the compound results in decreased cellular metabolic process], in Hepatocytes, Cells, Cultured (PMID 35267068)
- NR1H4 protein affects the reaction [the compound results in decreased cellular metabolic process], in Hep G2 Cells (PMID 35267068)
- NR1H4 protein affects the reaction [the compound results in decreased cellular metabolic process], in Hepatocytes, Cells, Cultured (PMID 35267068)
- the compound results in decreased cellular metabolic process, in Hepatocytes, Cells, Cultured (PMID 35267068)
- the compound results in decreased cellular metabolic process, in Hep G2 Cells (PMID 35267068)
- pyridoxal isonicotinoyl hydrazone inhibits the reaction [the compound results in decreased cellular metabolic process], in Hepatocytes, Cells, Cultured (PMID 35267068)
- pyridoxal isonicotinoyl hydrazone inhibits the reaction [the compound results in decreased cellular metabolic process], in Hep G2 Cells (PMID 35267068)
- [artenimol co-treated with the compound] inhibits the reaction [Ethanol results in increased lipid biosynthetic process], in Hepatocytes, Cell Line (PMID 27939985)
- the compound inhibits the reaction [Ethanol results in increased lipid biosynthetic process], in Hepatocytes, Cell Line (PMID 27939985)
- the compound inhibits the reaction [[CSF2 protein co-treated with IL4 protein] results in increased monocyte differentiation], in Blood (PMID 21242261)

Compound: obeticholic acid (MeSH C464660)
